Pathway: chorismate biosynthesis
Organism: Buchnera aphidicola subsp. Baizongia pistaciae (strain Bp)

Class: Metabolic intermediate biosynthesis

Sub-pathway: chorismate from D-erythrose 4-phosphate and phosphoenolpyruvate
Step 1 of 7: Phospho-2-dehydro-3-deoxyheptonate aldolase, Trp-sensitive, gene aroH (bbp_118), UniProt Q89AW0, EC 2.5.1.54
  D-erythrose 4-phosphate + phosphoenolpyruvate + H2O = 7-phospho-2-dehydro-3-deoxy-D-arabino-heptonate + phosphate [RHEA:14717]
  Location: Cytoplasm
  Function: Stereospecific condensation of phosphoenolpyruvate (PEP) and D-erythrose-4-phosphate (E4P) giving rise to 3-deoxy-D-arabino-heptulosonate-7-phosphate (DAHP).
Step 2 of 7: 3-dehydroquinate synthase, gene aroB (bbp_480), UniProt P59487, EC 4.2.3.4
  7-phospho-2-dehydro-3-deoxy-D-arabino-heptonate = 3-dehydroquinate + phosphate [RHEA:21968]
  Cofactors: NAD(+), Co(2+), Zn(2+)
  Location: Cytoplasm
  Function: Catalyzes the conversion of 3-deoxy-D-arabino-heptulosonate 7-phosphate (DAHP) to dehydroquinate (DHQ).
  Evidence for the pathway: by sequence model
Step 3 of 7: 3-dehydroquinate dehydratase, gene aroQ (bbp_362), UniProt Q89AE0, EC 4.2.1.10
  3-dehydroquinate = 3-dehydroshikimate + H2O [RHEA:21096]
  Evidence for the pathway: by sequence model
Step 4 of 7: Shikimate dehydrogenase (NADP(+)), gene aroE (bbp_437), UniProt P59414, EC 1.1.1.25
  shikimate + NADP(+) = 3-dehydroshikimate + NADPH + H(+) [RHEA:17737]
  Function: Involved in the biosynthesis of the chorismate, which leads to the biosynthesis of aromatic amino acids. Catalyzes the reversible NADPH linked reduction of 3-dehydroshikimate (DHSA) to yield shikimate (SA).
  Evidence for the pathway: by sequence model
Step 5 of 7: Shikimate kinase, gene aroK (bbp_481), UniProt P59488, EC 2.7.1.71
  shikimate + ATP = 3-phosphoshikimate + ADP + H(+) [RHEA:13121]
  Cofactors: Mg(2+)
  Location: Cytoplasm
  Function: Catalyzes the specific phosphorylation of the 3-hydroxyl group of shikimic acid using ATP as a cosubstrate.
  Evidence for the pathway: by sequence model
Step 6 of 7: 3-phosphoshikimate 1-carboxyvinyltransferase, gene aroA (bbp_288), UniProt P59416, EC 2.5.1.19
  3-phosphoshikimate + phosphoenolpyruvate => 5-O-(1-carboxyvinyl)-3-phosphoshikimate + phosphate [RHEA:21256]
  Location: Cytoplasm
  Function: Catalyzes the transfer of the enolpyruvyl moiety of phosphoenolpyruvate (PEP) to the 5-hydroxyl of shikimate-3-phosphate (S3P) to produce enolpyruvyl shikimate-3-phosphate and inorganic phosphate.
  Evidence for the pathway: by sequence model
Step 7 of 7: Chorismate synthase, gene aroC (bbp_091), UniProt Q89AX9, EC 4.2.3.5
  5-O-(1-carboxyvinyl)-3-phosphoshikimate = chorismate + phosphate [RHEA:21020]
  Cofactors: FMNH2
  Evidence for the pathway: by sequence model
